Target: VRK2
Organism: Homo sapiens
Identifier: Q86Y07
Protein name: Serine/threonine-protein kinase VRK2

Regulation collected from pathway and interaction resources:
- Signalling regulators without a cited paper, each activates VRK2: TP53 [Wang]
- AR (Androgen receptor) regulates transcription of VRK2 [HTRIdb; PMID 20610535]
- Binding partners, no direction known: CDC42 [SPIKE; PMID 20936779]; MAP3K7 [HINT, HPRD; PMID 17709393, 18286207]

Intercellular roles and location: intracellular, receptor, transmembrane, transmembrane predicted